(5-formylfuran-3-yl)methyl phosphate synthase
KEGG ortholog K09733
Symbol: mfnB
EC: 4.2.3.153

[Reactions catalysed]
- (5-Formylfuran-3-yl)methyl phosphate + Orthophosphate + 2 H2O <=> 2 D-Glyceraldehyde 3-phosphate (R10935)

[Pathways]
- Methane metabolism (map00680)
- Metabolic pathways (map01100)
- Biosynthesis of cofactors (map01240)

[Modules]
- Methanofuran biosynthesis (M00935)

[Functional classification]
- Enzymes > 4. Lyases > 4.2  Carbon-oxygen lyases > 4.2.3  Acting on phosphates > 4.2.3.153  (5-formylfuran-3-yl)methyl phosphate synthase

[Cross-references]
- COG: COG1891

[References]
- Wang Y et al. Mechanism of the Enzymatic Synthesis of 4-(Hydroxymethyl)-2- furancarboxaldehyde-phosphate (4-HFC-P) from Glyceraldehyde-3-phosphate Catalyzed by 4-HFC-P Synthase. Biochemistry 54:2997-3008 (2015) doi:10.1021/acs.biochem.5b00176
- Miller D et al. Biosynthesis of the 5-(Aminomethyl)-3-furanmethanol moiety of methanofuran. Biochemistry 53:4635-47 (2014) doi:10.1021/bi500615p
